Biotransformation rule bt0027: primary Amide -> Carboxylate (EAWAG-BBD)

Aerobic Likelihood: Likely
EAWAG-BBD Reaction(s):
- Acetamide (CC(N)=O) + H2O => Acetate (CC([O-])=O) + NH4+; catalysed by amidase (EC 3.5.1.4); reference: Mahenthiralingam E, Draper P, Davis EO, Colston MJ. J Gen Microbiol (1993) 139(3): 575-83.
- cis-Aconitamide (NC(=O)\C=C(\CC([O-])=O)C([O-])=O) + H2O => cis-Aconitate ([O-]C(=O)C\C(=C\C([O-])=O)C([O-])=O) + NH3; catalysed by cis-aconitamide amidase (EC 3.5.1.-); reference: Gupta, R.C. & Shukla, O.P. (1979). Microbial transformation of isonicotinic acid hydrazide and isonicotinic acid by Sarcina sp. Journal of Biosciences, 1(2), 223-234.
- Acrylamide (NC(=O)C=C) + H2O => Acrylate ([O-]C(=O)C=C) + NH3 + H+; catalysed by amidase (EC 3.5.1.4); reference: Novo C, Tata R, Clemente A, Brown PR. FEBS Lett (1995) 367(3): 275-9.
- Atenolol (CC(C)NCC(O)COc1ccc(CC(N)=O)cc1) + H2O => Atenolol acid (CC(C)NCC(O)COc1ccc(CC([O-])=O)cc1) + NH4+; catalysed by atenolol amidohydrolase (EC 3.5.1.-); reference: Helbling DE, Hollender J, Kohler HP, Singer H, Fenner K. Environ Sci Technol (2010) 44(17): 6621-7.
- Benzamide (NC(=O)c1ccccc1) + H2O => Benzoate ([O-]C(=O)c1ccccc1) + NH4+; catalysed by amidase (EC 3.5.1.4); reference: Nawaz MS, Heinze TM, Cerniglia CE. Appl Environ Microbiol (1992) 58(1): 27-31.
- 2-Chlorobenzamide (NC(=O)c1ccccc1Cl) + H2O => 2-Chlorobenzoate ([O-]C(=O)c1ccccc1Cl) + NH4+; catalysed by amidase (EC 3.5.1.4); reference: Holtze MS, Hansen HC, Juhler RK, Sorensen J, Aamand J. Environ Pollut (2007) 148(1): 343-51.
- 3,5-Dibromo-4-hydroxybenzamide (NC(=O)c1cc(Br)c(O)c(Br)c1) + H2O => 3,5-Dibromo-4-hydroxybenzoate (Oc1c(Br)cc(cc1Br)C([O-])=O) + NH4+; catalysed by bromoxynil-specific nitrilase (EC 3.5.5.6); reference: Vokounova M, Vacek O, Kunc F. Folia Microbiol (Praha) (1992) 37(2): 128-32.
- 2,6-Dichlorobenzamide (NC(=O)c1c(Cl)cccc1Cl) + OH- => 2,6-Dichlorobenzoate ([O-]C(=O)c1c(Cl)cccc1Cl) + NH3; catalysed by amidase (EC 3.5.1.4); reference: Holtze MS, Sorensen SR, Sorensen J, Aamand J. Environ Pollut (2008) 154(2): 155-68.
- Isonicotinamide (NC(=O)c1ccncc1) + H2O => Isonicotinate ([O-]C(=O)c1ccncc1) + NH3; catalysed by amidase (EC 3.5.1.4); reference: Kang SK, Lee JH, Lee YC, Kim CH. Biochim Biophys Acta (2006) 1760(5): 724-9.
- Phenylacetamide (NC(=O)Cc1ccccc1) + H2O => Phenylacetate + NH4+; catalysed by amidase (EC 3.5.1.4); reference: Kato Y, Ooi R, Asano Y. Arch Microbiol (1998) 170(2): 85-90.
Similarities:
bt0067: secondary Amide --> Carboxylate + primary Amine
bt0068: N-substituted Urea derivative --> Carbamate + primary Amine
bt0318: Carbamyl --> Amine + Carbonate
bt0421: Formamide --> Amine + Formate
bt0430: tertiary Amide --> Carboxylate + secondary Amine
Enzymes whose known reactions match this rule in silico (enviLink):  (EC 3.5.1.-); (R)-amidase (EC 3.5.1.100); L-proline amide hydrolase (EC 3.5.1.101); 2-oxoglutaramate amidase (EC 3.5.1.111); biotinidase (EC 3.5.1.12); oxamate amidohydrolase (EC 3.5.1.126); nicotinamidase (EC 3.5.1.19); glutaminase (EC 3.5.1.2); omega-amidase (EC 3.5.1.3); 5-aminopentanamidase (EC 3.5.1.30); D-glutaminase (EC 3.5.1.35); glutamin-(asparagin-)ase (EC 3.5.1.38); amidase (EC 3.5.1.4); nicotinamide-nucleotide amidase (EC 3.5.1.42); pentanamidase (EC 3.5.1.50); 4-methyleneglutaminase (EC 3.5.1.67); carnitinamidase (EC 3.5.1.73); mandelamide amidase (EC 3.5.1.86); fatty acid amide hydrolase (EC 3.5.1.99); bromoxynil-specific nitrilase (EC 3.5.5.6).